Organism: Chloroherpeton thalassium (strain ATCC 35110 / GB-78)

Sub-pathway: deamido-NAD(+) from nicotinate D-ribonucleotide
Step 1 of 1: Probable nicotinate-nucleotide adenylyltransferase, gene nadD (Ctha_1225), UniProt B3QYZ5, EC 2.7.7.18
  nicotinate beta-D-ribonucleotide + ATP + H(+) = deamido-NAD(+) + diphosphate [RHEA:22860]
  Function: Catalyzes the reversible adenylation of nicotinate mononucleotide (NaMN) to nicotinic acid adenine dinucleotide (NaAD).
  Evidence for the pathway: by sequence model

Sub-pathway: quinolinate from iminoaspartate
Step 1 of 1: Quinolinate synthase, gene nadA (Ctha_1487), UniProt B3QS01, EC 2.5.1.72
  iminosuccinate + dihydroxyacetone phosphate => quinolinate + phosphate + 2 H2O + H(+) [RHEA:25888]
  Cofactors: [4Fe-4S] cluster
  Location: Cytoplasm
  Function: Catalyzes the condensation of iminoaspartate with dihydroxyacetone phosphate to form quinolinate.
  Evidence for the pathway: by sequence model

Pathway: NAD(+) biosynthesis (cofactor biosynthesis) in Chloroherpeton thalassium (strain ATCC 35110 / GB-78).
